Relations of Homo sapiens SNORA18 in Comparative Toxicogenomics Database, through Pathway Commons

SNORA18 is affected by bisphenol A [PMID 30903817]; chromium(6+) [PMID 30690063].